mannosylfructose-phosphate synthase
Rhea reaction RHEA:26039

Enzyme classification: EC 2.4.1.246, mannosylfructose-phosphate synthase
Equation: beta-D-fructose 6-phosphate + GDP-alpha-D-mannose = beta-D-fructofuranosyl alpha-D-mannopyranoside 6(F)-phosphate + GDP + H(+)
Left side:
- beta-D-fructose 6-phosphate [β-D-fructofuranose 6-phosphate(2−)]: CHEBI:57634; formula C6H11O9P, charge -2; SMILES O=P([O-])([O-])OC[C@H]1O[C@](O)(CO)[C@@H](O)[C@@H]1O
- GDP-alpha-D-mannose [GDP-α-D-mannose(2−)]: CHEBI:57527; formula C16H23N5O16P2, charge -2; SMILES Nc1nc2c(ncn2[C@@H]2O[C@H](COP(=O)([O-])OP(=O)([O-])O[C@H]3O[C@H](CO)[C@@H](O)[C@H](O)[C@@H]3O)[C@@H](O)[C@H]2O)c(=O)[nH]1
Right side:
- beta-D-fructofuranosyl alpha-D-mannopyranoside 6(F)-phosphate [β-D-fructofuranosyl α-D-mannopyranoside 6F-phosphate(2−)]: CHEBI:58870; formula C12H21O14P, charge -2; SMILES O=P([O-])([O-])OC[C@H]1O[C@@](CO)(O[C@H]2O[C@H](CO)[C@@H](O)[C@H](O)[C@@H]2O)[C@@H](O)[C@@H]1O
- GDP [GDP(3−)]: CHEBI:58189; formula C10H12N5O11P2, charge -3; SMILES Nc1nc2c(ncn2[C@@H]2O[C@H](COP(=O)([O-])OP(=O)([O-])[O-])[C@@H](O)[C@H]2O)c(=O)[nH]1
- H(+) [hydron]: CHEBI:15378; formula H, charge 1; SMILES [H+]
Reaction SMILES (left to right): O=P([O-])([O-])OC[C@H]1O[C@](O)(CO)[C@@H](O)[C@@H]1O.NC1=NC2=C(N=CN2[C@@H]2O[C@H](COP(=O)([O-])OP(=O)([O-])O[C@H]3O[C@H](CO)[C@@H](O)[C@H](O)[C@@H]3O)[C@@H](O)[C@H]2O)C(=O)N1>>O=P([O-])([O-])OC[C@H]1O[C@@](CO)(O[C@H]2O[C@H](CO)[C@@H](O)[C@H](O)[C@@H]2O)[C@@H](O)[C@@H]1O.NC1=NC2=C(N=CN2[C@@H]2O[C@H](COP(=O)([O-])OP(=O)([O-])[O-])[C@@H](O)[C@H]2O)C(=O)N1.[H+]
Status: approved, chemically balanced.
Gene Ontology function: GO:0103011 mannosylfructose-phosphate synthase activity
Cross-references: MetaCyc RXN-9935; KEGG R08947

Enzymes curated in Swiss-Prot (1 proteins, 1 organisms):
- Agrobacterium fabrum (strain C58 / ATCC 33970) (Agrobacterium tumefaciens (strain C58)): mfpsA, Mannosylfructose-phosphate synthase (A7TZT2; experimental; PMID:17728402)

Literature: PMID:17728402
